2'-hydroxychalcone
Bos taurus, Comparative Toxicogenomics Database, MeSH C013031

Interactions in context:
- 2'-hydroxychalcone inhibits the reaction [IL6 protein results in increased phosphorylation of STAT3 protein] (PMID 17320913)
- 2'-hydroxychalcone inhibits the reaction [Lipopolysaccharides affects the localization of RELA protein] (PMID 17320913)
